Quality Analysis of Raw Material and Products of Goat Bezoar (Houzao), a Mysterious Traditional Medicine
Quality Analysis of Raw Material and Products of Goat Bezoar (Houzao), a Mysterious Traditional Medicine. Sing‐Wan Pun, et al. Phytochem Anal. 2025 Aug 14;36(7). PMC12511827, F5

The proposed mass fragmentation pathway of the seven urolithins markers (Route 1: urolithin M5, M6, C, and D; route 2: isourolithin A, urolithin A, and B)
